Receptor: ADGRL1
Organism: Homo sapiens
Protein name: Adhesion G protein-coupled receptor L1

Ligands in cell-cell communication lists:
SHANK1 (SH3 and multiple ankyrin repeat domains protein 1): listed by CellTalkDB, HPMR (via LIANA), ICELLNET v2, LIANA consensus, LRdb, OmniPath ligrecextra, connectomeDB2020; Adhesion GPCR; plasma membrane ligand; stimulation; PMID 10958799, 10964907
FLRT1 (Leucine-rich repeat transmembrane protein FLRT1): listed by CellChatDB v2, CellPhoneDB v5, ConnectomeDB2025, ICELLNET v2, OmniPath ligrecextra; ADGRL signalling; cell-cell contact; Signaling by Fibronectin; ligand-receptor; Adhesion GPCR; inferred from the human pair; PMID 25728924, 34022279, 27091502, 35907405, 29100073, 31354411, 22405201
FLRT2 (Leucine-rich repeat transmembrane protein FLRT2): listed by CellChatDB v2, CellPhoneDB v5, ConnectomeDB2025, ICELLNET v2, OmniPath ligrecextra; ADGRL signalling; cell-cell contact; Signaling by Fibronectin; ligand-receptor; Adhesion GPCR; inferred from the human pair; PMID 25728924, 34022279, 27091502, 35907405, 29100073, 31354411, 22405201
NRXN1 (Neurexin-1): listed by CellChatDB v2, CellPhoneDB v5, ConnectomeDB2025, ICELLNET v2, OmniPath ligrecextra; ADGRL signalling; cell-cell contact; Signaling by Neurexin; receptor-receptor; Adhesion GPCR; inferred from the human pair; PMID 25728924, 34022279, 27091502, 35907405, 28968187, 22262843
TENM2 (Teneurin-2): listed by CellChatDB v2, CellPhoneDB v5, ConnectomeDB2025, ICELLNET v2, OmniPath ligrecextra; ADGRL signalling; cell-cell contact; Signaling by Teneurin; ligand-receptor; Adhesion GPCR; inferred from the human pair; PMID 25728924, 34022279, 27091502, 35907405, 29100073, 31354411, 21724987, 24273166
TENM3 (Teneurin-3): listed by CellChatDB v2, CellPhoneDB v5, ConnectomeDB2025, ICELLNET v2, OmniPath ligrecextra; ADGRL signalling; cell-cell contact; Signaling by Teneurin; ligand-receptor; Adhesion GPCR; PMID 25728924, 34022279, 27091502, 35907405, 29100073, 31354411, 30477585
TENM4 (Teneurin-4): listed by CellChatDB v2, CellPhoneDB v5, ConnectomeDB2025, ICELLNET v2, OmniPath ligrecextra; ADGRL signalling; cell-cell contact; Signaling by Teneurin; ligand-receptor; Adhesion GPCR; PMID 25728924, 34022279, 27091502, 35907405, 29100073, 31354411, 30477585, 24273166
NRG1 (Pro-neuregulin-1, membrane-bound isoform): listed by CellPhoneDB (via LIANA), CellTalkDB, LIANA consensus, NicheNet v1; predicted; PMID 32103204
NRXN2 (Neurexin-2): listed by CellChatDB v2, CellPhoneDB v5, ICELLNET v2, OmniPath ligrecextra; ADGRL signalling; cell-cell contact; Signaling by Neurexin; receptor-receptor; Adhesion GPCR; PMID 25728924, 34022279, 27091502, 35907405, 28968187, 22262843
NRXN3 (Neurexin-3): listed by CellChatDB v2, CellPhoneDB v5, ICELLNET v2, OmniPath ligrecextra; ADGRL signalling; cell-cell contact; Signaling by Neurexin; receptor-receptor; Adhesion GPCR; PMID 25728924, 34022279, 27091502, 35907405, 28968187, 22262843
TENM1 (Teneurin-1): listed by CellChatDB v2, CellPhoneDB v5, ICELLNET v2, OmniPath ligrecextra; ADGRL signalling; cell-cell contact; Signaling by Teneurin; ligand-receptor; Adhesion GPCR; PMID 25728924, 34022279, 27091502, 35907405, 29100073, 31354411, 24273166
FLRT3 (Leucine-rich repeat transmembrane protein FLRT3): listed by CellChatDB v2, ConnectomeDB2025, ICELLNET v2; ADGRL signalling; cell-cell contact; Adhesion GPCR; PMID 25728924, 34022279, 27091502, 35907405, 22405201, 30477585, 24273166
SHANK2 (SH3 and multiple ankyrin repeat domains protein 2): listed by Cellinker (via LIANA), ICELLNET v2; Adhesion GPCR; PMID 10964907
TENM2+FLRT1: listed by CellChatDB v2, CellPhoneDB v5; ADGRL signalling; cell-cell contact; Signaling by Fibronectin; ligand-receptor; PMID 25728924, 34022279, 27091502, 35907405
TENM2+FLRT3: listed by CellChatDB v2, CellPhoneDB v5; ADGRL signalling; cell-cell contact; Signaling by Fibronectin; ligand-receptor; PMID 25728924, 34022279, 27091502, 35907405
TENM4+FLRT1: listed by CellChatDB v2, CellPhoneDB v5; ADGRL signalling; cell-cell contact; Signaling by Fibronectin; ligand-receptor; PMID 25728924, 34022279, 27091502, 35907405
TENM4+FLRT3: listed by CellChatDB v2, CellPhoneDB v5; ADGRL signalling; cell-cell contact; Signaling by Fibronectin; ligand-receptor; PMID 25728924, 34022279, 27091502, 35907405
Glycerol: listed by MetaLinksDB; metabolite binding; score 927
Sulfate: listed by MetaLinksDB; metabolite binding; score 927
TAFA2 (Chemokine-like protein TAFA-2): listed by ConnectomeDB2025; inferred from the human pair; PMID 37944639